Pathway figure: Alcohol-related receptors, channels, and their downstream pathways
Paper: Receptors and Channels Associated with Alcohol Use: Contributions from Drosophila. Kristin M Scaplen, et al. Neurosci Insights. 2021;16:26331055211007441. PMC8020223, Figure 1
Candidate Drosophila melanogaster genes, from OCR of the figure and alias matching: mGluR, na, CaMKII, 5-HT7, da, ca

Caption: Alcohol-related receptors, channels, and their downstream pathways. (a) GABA receptors are classified as either ionotropic (GABAA/C) or metabotropic (GABAB). GABAA/C receptors are gated chloride-conducting ion channels whereas GABAB receptors activate Gi/o proteins which inhibit adenylyl cyclase and decrease cAMP. (b) Glutamate receptors are classified as either ionotropic (AMPA, Kainate, and NMDA) or metabotropic (mGluRs) receptors. AMPA, Kainate, and NMDA receptors are all gated sodium-conducting cation channels, however, NMDA receptors also conduct calcium. mGluR are classified as groups I and II. Group I mGluRs activate Gq proteins which activate the PLC signaling pathway, whereas group II mGluRs activate Gi/o proteins which inhibit adenylyl cyclase and decrease cAMP. (c) Dopamine receptors are classified as D1- or D2-family members, which are both metabotropic receptors. However, D1 receptors activate Gs proteins thereby increasing cAMP, whereas D2 receptors activate Gi proteins thereby decreasing cAMP. (d) 5-HT receptors are classified as either ionotropic (5-HT3) or metabotropic (5HT1, 5-HT4,6,7, and 5-HT2) cation-permeable channel. 5-HT3 receptors are gated sodium-conducting cation channels. 5-HT3 receptors are not present in Drosophila. 5-HT metabotropic receptors activate either Gs, Gi, or Gq proteins to influence adenylyl cyclase and PLC signaling. (e) Calcium channels are gated by voltage. (f) Potassium channels are a diverse family that can be activated by Ca2+, voltage, the G βγ protein complex, and Na+. SLO2 is the fly homolog of the Na+ activated potassium channel, however it is not Na+ activated. Potassium channels also include two-pore domain K+ channels.
